3-amino-5-hydroxybenzoyl-[chaxamycin PKS] (cpd48586) in ModelSEED biochemistry

formula C21H31N4O10PR2S, charge 0; SMILES *[NH2+][C@@H](COP(=O)([O-])OCC(C)(C)[C@@H](O)C(=O)NCCC(=O)NCCSC(=O)c1cc(N)cc(O)c1)C(*)=O

MetaCyc Amino-Hydroxybenzoyl-Chaxamycin-PKS

Formed in:
- ATP + AHBA + Polyketide-ACP-Proteins <=> PPi + AMP + 3-amino-5-hydroxybenzoyl-[chaxamycin PKS] (rxn57602)
Consumed in:
- NADPH + 4 H+ + Malonyl-CoA + 2 D-methylmalonyl-CoA + 3-amino-5-hydroxybenzoyl-[chaxamycin PKS] <=> NADP + 3 CoA + 3 CO2 + a tetraketide-[chaxamycin PKS] (rxn58224)